acyl-CoA synthetase
KEGG ortholog K00142
Symbol: AASDH
EC: 6.2.1.-

## Functional classification
  KEGG Orthology (KO) > Brite Hierarchies > Protein families: metabolism > Lipid biosynthesis proteins
  Lipid biosynthesis proteins > Acyl-CoA ligase > Unknown

## Genes in model organisms
  Homo sapiens (human): AASDH
  Mus musculus (house mouse): Aasdh
  Drosophila melanogaster (fruit fly): Aasdh
  Arabidopsis thaliana (thale cress): AT5G35930
  Rattus norvegicus (rat): Aasdh
  Danio rerio (zebrafish): aasdh
  Oryza sativa japonica (Japanese rice): 4339893

## References
  Kasahara T and Kato T. Nutritional biochemistry: A new redox-cofactor vitamin for mammals. Nature 422:832 (2003) doi:10.1038/422832a
